Pathway figure: Biosynthesis of long-chain (LC)-PUFA’s via the conventional pathway
Paper: Effects of Long Chain Fatty Acid Synthesis and Associated Gene Expression in Microalga Tetraselmis sp. T. Catalina Adarme-Vega, et al. Mar Drugs. 2014 Jun;12(6):3381-3398. PMC4071582, F1
